Automatic matches of the figure's words to Homo sapiens gene names (unchecked): SLC40A1, TF, TFRC, FYN, SYNM, NFKB1, GPX4, GABPA, NFE2L2

Caption: The connection between neuroinflammation and ferroptosis in PD. During neuroinflammation, the expression of DMT1 in neurons, astrocytes, and microglia induces the production of hepcidin in astrocytes and microglia, while downregulating the expression of FPN1 in all 3 cell types, leading to increased iron accumulation in neurons and microglia. Astrocytes absorb iron through DMT1, and regulate iron metabolism depending on the iron oxidase activity of CP. In addition, astrocytes can also regulate gene expression related to GSH by activating Nrf2 signaling pathway, thus reducing oxidative stress triggered by ROS. However, with the persistence of neuroinflammation, the protective function of astrocytes is gradually weakened, which leads to further injury of neurons. The pathological accumulation of α-syn is a key feature of PD. The accumulation of α-syn inhibits the transport of TF, leading to the accumulation of TF and an increase in intracellular iron levels. Iron can bind to α-syn and catalyze lipid peroxidation reactions, accelerating the oxidation and aggregation of α-syn, which in turn leads to further iron accumulation. In the case of iron deposition, intracellular oxidative stress activates NF-κB, which further aggravates neuroinflammation. The accumulation of iron leads to oxidative stress, which activates inflammatory signals, and neuroinflammation further destroys iron homeostasis and aggravates ferroptosis, which continuously aggravates the damage of DAn. The interaction between neuroinflammation and ferroptosis constitutes a vicious circle in the pathogenesis of PD. Abbreviations: DMT1, divalent metal transporter 1; FPN1, ferroportin 1; CP, ceruloplasmin; GSH, glutathione; NF-κB, Nuclear Factor Kappa-B; Nrf2, nuclear factor erythroid 2-related factor2; ROS, reactive oxygen species; TF, transferrin; DAn, dopaminergic neurons; PD, parkinson’s disease
Paper: Crosstalk between neuroinflammation and ferroptosis: Implications for Parkinson’s disease progression. Xiangyu Guo, et al. Front Pharmacol. 2025;16(NA). PMC11966490, F3
Pathway figure: Connection between neuroinflammation and ferroptosis in PD
